# apo carotenoid

SwissLipids class SLM:000782324.
Parent class: Isoprenoids
ChEBI: CHEBI:53183
Lipid structures in the class: 2